Pathway: L-leucine biosynthesis
Organism: Phenylobacterium zucineum (strain HLK1)

Class: Amino-acid biosynthesis

Sub-pathway: L-leucine from 3-methyl-2-oxobutanoate
Step 2 of 4: 3-isopropylmalate dehydratase large subunit, gene leuC (PHZ_c0107), UniProt B4RCC2, EC 4.2.1.33
  (2R,3S)-3-isopropylmalate = (2S)-2-isopropylmalate [RHEA:32287]
  Cofactors: [4Fe-4S] cluster
  Evidence for the pathway: by sequence model
Step 2 of 4: 3-isopropylmalate dehydratase small subunit, gene leuD (PHZ_c0105), UniProt B4RCC0, EC 4.2.1.33
  (2R,3S)-3-isopropylmalate = (2S)-2-isopropylmalate [RHEA:32287]
  Evidence for the pathway: by sequence model
